Ligand: Drostanolone
Organism: Homo sapiens

Receptors in cell-cell communication lists:
1. AR (Androgen receptor): listed by MetaLinksDB; metabolite binding; score 800; metabolite activation